CACNA1C
Organism: Homo sapiens

Complexes listed under this subunit:
CACNA1F, CACNA1D, CACNA1S, CACNA1C [KEGG-MEDICUS]
Cav1.2 voltage-gated calcium channel complex, CACNA2D3-CACNB3 variant: CACNB3, CACNA1C, CACNA2D3 x2 [ComplexPortal; PMID 34072954, 15111104, 27481713, 14755292, 16299511, 16382099]
Cav1.2 voltage-gated calcium channel complex, CACNA2D2-CACNB4 variant: CACNB4, CACNA1C, CACNA2D2 x2 [ComplexPortal; PMID 34072954, 15111104, 27481713, 14755292, 16299511, 16382099]
Cav1.2 voltage-gated calcium channel complex, CACNA2D4-CACNB4 variant: CACNB4, CACNA1C, CACNA2D4 x2 [ComplexPortal; PMID 34072954, 15111104, 27481713, 14755292, 16299511, 16382099]
Cav1.2 voltage-gated calcium channel complex, CACNA2D2-CACNB1 variant: CACNB1, CACNA1C, CACNA2D2 x2 [ComplexPortal; PMID 34072954, 15111104, 27481713, 14755292, 16299511, 16382099]
Cav1.2 voltage-gated calcium channel complex, CACNA2D4-CACNB2 variant: CACNB2, CACNA1C, CACNA2D4 x2 [ComplexPortal; PMID 34072954, 15111104, 27481713, 14755292, 16299511, 16382099]
Cav1.2 voltage-gated calcium channel complex, CACNA2D4-CACNB3 variant: CACNB3, CACNA1C, CACNA2D4 x2 [ComplexPortal; PMID 34072954, 15111104, 27481713, 14755292, 16299511, 16382099]
Cav1.2 voltage-gated calcium channel complex, CACNA2D4-CACNB1 variant: CACNB1, CACNA1C, CACNA2D4 x2 [ComplexPortal; PMID 34072954, 15111104, 27481713, 14755292, 16299511, 16382099]
Cav1.2 voltage-gated calcium channel complex, CACNA2D2-CACNB2 variant: CACNB2, CACNA1C, CACNA2D2 x2 [ComplexPortal; PMID 34072954, 15111104, 27481713, 14755292, 16299511, 16382099]
Cav1.2 voltage-gated calcium channel complex, CACNA2D3-CACNB4 variant: CACNB4, CACNA1C, CACNA2D3 x2 [ComplexPortal; PMID 34072954, 15111104, 27481713, 14755292, 16299511, 16382099]
Cav1.2 voltage-gated calcium channel complex, CACNA2D2-CACNB3 variant: CACNB3, CACNA1C, CACNA2D2 x2 [ComplexPortal; PMID 34072954, 15111104, 27481713, 14755292, 16299511, 16382099]
Cav1.2 voltage-gated calcium channel complex, CACNA2D3-CACNB2 variant: CACNB2, CACNA1C, CACNA2D3 x2 [ComplexPortal; PMID 34072954, 15111104, 27481713, 14755292, 16299511, 16382099]
Cav1.2 voltage-gated calcium channel complex, CACNA2D3-CACNB1 variant: CACNB1, CACNA1C, CACNA2D3 x2 [ComplexPortal; PMID 34072954, 15111104, 27481713, 14755292, 16299511, 16382099]